Relations of Homo sapiens 3-sulfino-L-alanine(1-) in Recon X, through Pathway Commons
These relations were computed from reaction records, so a cited paper may support only one of the underlying steps.

3-sulfino-L-alanine(1-) is produced from L-cysteine [PMID 14514920].
3-sulfino-L-alanine(1-) is used to produce 3-sulfinylpyruvic acid [PMID 3346220]; L-cysteate(1-); L-glutamate(1-) [PMID 3346220]; hypotaurine.
3-sulfino-L-alanine(1-) reacts with 2-oxoglutarate(2-) [PMID 3346220].